Reaction: S-adenosyl-L-homocysteine (MNXM1102167) + H(+) (MNXM1) + 4-hydroxy-3-methoxy-5-(all-trans-decaprenyl)benzoate (MNXM738089) = S-adenosyl-L-methionine (MNXM1363767) + 3,4-dihydroxy-5-(all-trans-decaprenyl)benzoate (MNXM737269)
Mass and charge balanced.
Compounds:
- S-adenosyl-L-homocysteine (MNXM1102167; chebi:57856), C14H20N6O5S, charge 0, SMILES NC1=NC=NC2=C1N=CN2[C@@H]1O[C@H](CSCC[C@H]([NH3+])C(=O)[O-])[C@@H](O)[C@H]1O
- H(+) (MNXM1; mnx:PROTON), H, charge 1, SMILES [H+]
- 4-hydroxy-3-methoxy-5-(all-trans-decaprenyl)benzoate (MNXM738089; chebi:62796), C58H87O4, charge -1, SMILES COC1=C(O)C(C/C=C(\C)CC/C=C(\C)CC/C=C(\C)CC/C=C(\C)CC/C=C(\C)CC/C=C(\C)CC/C=C(\C)CC/C=C(\C)CC/C=C(\C)CCC=C(C)C)=CC(C(=O)[O-])=C1
- S-adenosyl-L-methionine (MNXM1363767; chebi:59789), C15H23N6O5S, charge 1, SMILES C[S+](CC[C@H]([NH3+])C(=O)[O-])C[C@H]1O[C@@H](N2C=NC3=C2N=CN=C3N)[C@H](O)[C@@H]1O
- 3,4-dihydroxy-5-(all-trans-decaprenyl)benzoate (MNXM737269; chebi:62793), C57H85O4, charge -1, SMILES CC(C)=CCC/C(C)=C/CC/C(C)=C/CC/C(C)=C/CC/C(C)=C/CC/C(C)=C/CC/C(C)=C/CC/C(C)=C/CC/C(C)=C/CC/C(C)=C/CC1=CC(C(=O)[O-])=CC(O)=C1O

The same reaction in each source database:
- BiGG: S-Adenosyl-L-homocysteine + H+ + 3-Decaprenyl-4-hydroxy-5-methoxybenzoate = S-Adenosyl-L-methionine + 3-Decaprenyl-4,5-dihdydroxybenzoate
- MetaCyc: S-adenosyl-L-methionine + 3,4-dihydroxy-5-all-trans-decaprenylbenzoate => H+ + 3-methoxy-4-hydroxy-5-all-trans-decaprenylbenzoate + S-adenosyl-L-homocysteine
- Rhea: 3,4-dihydroxy-5-(all-trans-decaprenyl)benzoate + S-adenosyl-L-methionine = 4-hydroxy-3-methoxy-5-(all-trans-decaprenyl)benzoate + S-adenosyl-L-homocysteine + H(+)
- ModelSEED: S-Adenosyl-L-methionine + 3,4-dihydroxy-5-all-trans-decaprenylbenzoate = S-Adenosyl-homocysteine + H+ + 3-(3,7,11,15,19,23-decamethyltetracosa-2,6,10,14,18,22-hexaenyl) -4-hydroxy-5-methoxy-benzoic acid
- VMH: 3-Decaprenyl-4,5-dihdydroxybenzoate + S-Adenosyl-L-methionine => h + S-Adenosyl-L-homocysteine + 3-Decaprenyl-4-hydroxy-5-methoxybenzoate

Names: Dihydroxydecaprenylbenzoate methyltransferase; 3-decaprenyl-4,5-dihydroxybenzoate methyltransferase; RXN-9282.c; decaprenyldihydroxybenzoate methyltransferase; RXN-9282.m; polyprenyldihydroxybenzoate methyltransferase
EC numbers: 2.1.1.114 (polyprenyldihydroxybenzoate methyltransferase)
Source identifiers: BiGG DHDPBMTm, MetaCyc RXN-9282, Rhea 44492, ModelSEED rxn22115, ModelSEED rxn25478, VMH DHDPBMTm
MetaNetX MNXR190910
